MNXR151126: blood-coagulation factor IXa

Reaction: Factor X (MNXM5152) = a factor Xa (MNXM96929)
Not balanced or not checked.
Compounds:
- Factor X (MNXM5152; chebi:4964)
- a factor Xa (MNXM96929; metacycM:Factor-Xa)
EC numbers: 3.4.21.21 (coagulation factor VIIa); 3.4.21.22 (coagulation factor IXa)

The same reaction in each source database:
- SABIO-RK 6645: Factor X = Factor Xa
- ModelSEED rxn18090 (blood-coagulation factor IXa; 3.4.21.22-RXN.c; activated Christmas factor; activated blood coagulation factor XI; activated blood-coagulation factor IX; autoprothrombin II; blood platelet cofactor II; coagulation factor IXa): Factor-X = Factor-Xa
